Phenylpropanoid biosynthesis in Arabidopsis thaliana
Subsystem of Published model iRS1597, a genome-scale metabolic model of Arabidopsis thaliana. It holds 38 reactions and 106 genes.
The model file names no subsystems; reactions are grouped by the subsystem or pathway that their identifiers have in BiGG, VMH, KEGG or MetaCyc, so a group may be only a fragment of its pathway.

1. 4-Hydroxycinnamyl aldehyde:NADP+ oxidoreductase
   NADPH + H+ + p-Coumaroyl-CoA => NADP+ + CoA + 4-Hydroxycinnamyl aldehyde  (cytoplasm)
   Genes: CCR1 or CCR2

2. 4-coumaryl alcohol:NADP+ oxidoreductase
   NADPH + H+ + 4-Hydroxycinnamyl aldehyde => NADP+ + 4-Coumaryl alcohol  (cytoplasm)
   Genes: ATCAD4 or CAD5

3. UDPglucose:coniferyl-alcohol 4'-beta-D-glucosyltransferase
   UDP + H+ + 4-Hydroxycinnamyl alcohol 4-D-glucoside <=> UDP-glucose + 4-Coumaryl alcohol  (cytoplasm)
   Genes: UGT72E1

4. UDPglucose:sinapate D-glucosyltransferase
   UDP-glucose + Sinapate <=> UDP + 1-O-Sinapoyl-beta-D-glucose  (cytoplasm)
   Genes: UGT84A2

5. 1-O-(4-Hydroxy-3,5-dimethoxycinnamoyl)-beta-D-glucose:choline
   Choline + 1-O-Sinapoyl-beta-D-glucose => D-Glucose + Sinapoylcholine  (cytoplasm)
   Genes: SCPL19

6. 1-O-Sinapoyl-beta-D-glucose:(S)-malate O-sinapoyltransferase
   D-Glucose + Sinapoyl malate => (S)-Malate + 1-O-Sinapoyl-beta-D-glucose  (cytoplasm)
   Genes: SNG1

7. beta-D-Glucosyl-2-coumarinate glucohydrolase
   D-Glucose + cis-2-Hydroxycinnamate => H2O + cis-beta-D-Glucosyl-2-hydroxycinnamate  (cytoplasm)
   Genes: BXL2 or (BGLU40 or BGLU15 or BGLU17 or BGLU44 or BGLU12 or BGLU13) or (AT3G47000 or AT3G47050)

8. UDPglucose:coniferyl-alcohol 4'-beta-D-glucosyltransferase
   UDP + H+ + Coniferin <=> UDP-glucose + Coniferyl alcohol  (cytoplasm)
   Genes: UGT72E1

9. UDPglucose:coniferyl-alcohol 4'-beta-D-glucosyltransferase
   UDP + H+ + Syringin <=> UDP-glucose + Sinapyl alcohol  (cytoplasm)
   Genes: UGT72E1

10. Donor:hydrogen-peroxide oxidoreductase
   Sinapyl alcohol => Lignin  (cytoplasm)
   Genes: RCI3 or PER4 or AT1G14550 or AT1G24110 or AT1G30870 or AT1G34510 or AT1G44970 or AT1G49570 or AT1G68850 or AT1G71695 or AT2G18140 or AT2G18150 or AT2G18980 or AT2G22420 or AT2G24800 or AT2G34060 or AT2G37130 or AT2G38380 or AT2G38390 or AT2G39040 or AT2G41480 or AT2G43480 or AT3G01190 or AT3G03670 or AT3G17070 or AT3G21770 or AT3G28200 or PRXCA or PRXCB or AT3G49960 or Prx37 or AT4G08780 or AT4G11290 or AT4G16270 or AT4G17690 or PRXR1 or AT4G26010 or AT4G30170 or AT4G31760 or AT4G33420 or AT4G36430 or AT4G37520 or AT4G37530 or PRX52 or PA2 or AT5G06730 or AT5G14130 or AT5G15180 or AT5G17820 or AT5G19880 or AT5G19890 or RHS18 or AT5G24070 or AT5G40150 or PER64 or AT5G47000 or AT5G51890 or AT5G58390 or AT5G58400 or AT5G64100 or AT5G64110 or AT5G64120 or AT5G66390 or RHS19

11. coniferyl alcohol:NADP+ oxidoreductase
   NADPH + H+ + Coniferyl aldehyde <=> NADP+ + Coniferyl alcohol  (cytoplasm)

12. Donor:hydrogen-peroxide oxidoreductase
   Coniferyl alcohol => Lignin  (cytoplasm)
   Genes: RCI3 or PER4 or AT1G14550 or AT1G24110 or AT1G30870 or AT1G34510 or AT1G44970 or AT1G49570 or AT1G68850 or AT1G71695 or AT2G18140 or AT2G18150 or AT2G18980 or AT2G22420 or AT2G24800 or AT2G34060 or AT2G37130 or AT2G38380 or AT2G38390 or AT2G39040 or AT2G41480 or AT2G43480 or AT3G01190 or AT3G03670 or AT3G17070 or AT3G21770 or AT3G28200 or PRXCA or PRXCB or AT3G49960 or Prx37 or AT4G08780 or AT4G11290 or AT4G16270 or AT4G17690 or PRXR1 or AT4G26010 or AT4G30170 or AT4G31760 or AT4G33420 or AT4G36430 or AT4G37520 or AT4G37530 or PRX52 or PA2 or AT5G06730 or AT5G14130 or AT5G15180 or AT5G17820 or AT5G19880 or AT5G19890 or RHS18 or AT5G24070 or AT5G40150 or PER64 or AT5G47000 or AT5G51890 or AT5G58390 or AT5G58400 or AT5G64100 or AT5G64110 or AT5G64120 or AT5G66390 or RHS19

13. Donor:hydrogen-peroxide oxidoreductase
   4-Coumaryl alcohol => Lignin  (cytoplasm)
   Genes: RCI3 or PER4 or AT1G14550 or AT1G24110 or AT1G30870 or AT1G34510 or AT1G44970 or AT1G49570 or AT1G68850 or AT1G71695 or AT2G18140 or AT2G18150 or AT2G18980 or AT2G22420 or AT2G24800 or AT2G34060 or AT2G37130 or AT2G38380 or AT2G38390 or AT2G39040 or AT2G41480 or AT2G43480 or AT3G01190 or AT3G03670 or AT3G17070 or AT3G21770 or AT3G28200 or PRXCA or PRXCB or AT3G49960 or Prx37 or AT4G08780 or AT4G11290 or AT4G16270 or AT4G17690 or PRXR1 or AT4G26010 or AT4G30170 or AT4G31760 or AT4G33420 or AT4G36430 or AT4G37520 or AT4G37530 or PRX52 or PA2 or AT5G06730 or AT5G14130 or AT5G15180 or AT5G17820 or AT5G19880 or AT5G19890 or RHS18 or AT5G24070 or AT5G40150 or PER64 or AT5G47000 or AT5G51890 or AT5G58390 or AT5G58400 or AT5G64100 or AT5G64110 or AT5G64120 or AT5G66390 or RHS19

14. Coniferyl aldehyde:NADP+ oxidoreductase (CoA-feruloylating)
   NADPH + H+ + Feruloyl-CoA => NADP+ + CoA + Coniferyl aldehyde  (cytoplasm)
   Genes: CCR1 or CCR2

15. R06572_c
   NADPH + Oxygen + H+ + Coniferyl aldehyde => H2O + NADP+ + 5-Hydroxyconiferaldehyde  (cytoplasm)

16. cinnamaldehyde:NADP+ oxidoreductase (CoA-cinnamoylating)
   NADP+ + CoA + 5-Hydroxyconiferaldehyde <=> NADPH + H+ + 5-Hydroxyferuloyl-CoA  (cytoplasm)
   Genes: CCR1

17. S-adenosyl-L-methionine:3,4-dihydroxy-trans-cinnamate
   S-Adenosyl-L-methionine + 5-Hydroxyconiferaldehyde => S-Adenosyl-L-homocysteine + Sinapoyl aldehyde  (cytoplasm)
   Genes: NP_200227

18. S-Adenosyl-L-methionine:3,4-dihydroxy-trans-cinnamate
   S-Adenosyl-L-homocysteine + H+ + Sinapate => S-Adenosyl-L-methionine + 5-Hydroxyferulate  (cytoplasm)

19. R08987
   S-Adenosyl-L-methionine + N1,N5,N10-Tri-(hydroxyferuloyl)-spermidine <=> S-Adenosyl-L-homocysteine + N1,N5-Tri-di(hydroxyferuloyl)-N10-sinapoyl-spermidine  (cytoplasm)
   Genes: MENG

20. S-Adenosyl-L-methionine:3,4-dihydroxy-trans-cinnamate
   S-Adenosyl-L-homocysteine + H+ + Ferulate => S-Adenosyl-L-methionine + Caffeate  (cytoplasm)

21. caffeic aldehyde:3,4-dihydroxy-trans-cinnamate 3-O-methyltransferase
   S-Adenosyl-L-methionine + Caffeic aldehyde => S-Adenosyl-L-homocysteine + Coniferyl aldehyde  (cytoplasm)
   Genes: AAM67233

22. R03367_c
   CO2 + 3,4-Dihydroxystyrene <=> H+ + Caffeate  (cytoplasm)
   Genes: AT4G09520

23. p-coumarate 3-hydroxylase
   Caffeate => 4-Coumarate  (cytoplasm)
   Genes: CYP98A8 or CYP98A9 or CYP98A3

24. Caffeate:CoA ligase (AMP-forming);
   ATP + CoA + Caffeate => Diphosphate + AMP + Caffeoyl-CoA  (cytoplasm)
   Genes: AT1G20480 or 4CL1 or ACOS5 or 4CL3 or 4CL5 or 4CL2 or AT4G05160

25. Caffeic aldehyde:NADP+ oxidoreductase (CoA-caffeoylating)
   NADPH + H+ + Caffeoyl-CoA <=> NADP+ + CoA + Caffeic aldehyde  (cytoplasm)
   Genes: CCR1

26. Sinapyl alcohol:NADP+ oxidoreductase
   NADPH + H+ + Sinapoyl aldehyde => NADP+ + Sinapyl alcohol  (cytoplasm)
   Genes: ATCAD4 or CAD5

27. Ferulate:CoA ligase (AMP-forming)
   Diphosphate + AMP + H+ + Feruloyl-CoA => ATP + CoA + Ferulate  (cytoplasm)
   Genes: (AT1G20480 and ACOS5) or 4CL1 or 4CL3 or 4CL5 or 4CL2 or AT4G05160

28. R07440_c
   NADPH + Oxygen + H+ + Ferulate => H2O + NADP+ + 5-Hydroxyferulate  (cytoplasm)
   Genes: CYP98A8 or CYP98A9 or CYP98A3 or AT3G24200 or DWF4 or BETA-OHASE 1 or BETA-OHASE 2 or FAH1 or CYP84A4

29. sinapoyl aldehyde:NADP+ oxidoreductase (CoA-sinapoylating)
   NADPH + H+ + Sinapoyl-CoA => NADP+ + CoA + Sinapoyl aldehyde  (cytoplasm)
   Genes: CCR1 or CCR2

30. Sinapate:CoA ligase (AMP-forming)
   Diphosphate + AMP + H+ + Sinapoyl-CoA => ATP + CoA + Sinapate  (cytoplasm)
   Genes: (AT1G20480 and ACOS5) or 4CL1 or 4CL3 or 4CL5 or 4CL2 or AT4G05160

31. sinapoyl aldehyde:NAD oxidoreductase
   NADH + 2 H+ + Sinapate => H2O + NAD+ + Sinapoyl aldehyde  (cytoplasm)
   Genes: ALDH2C4

32. sinapoyl aldehyde:NADP oxidoreductase
   NADPH + 2 H+ + Sinapate => H2O + NADP+ + Sinapoyl aldehyde  (cytoplasm)
   Genes: ALDH2C4

33. phenylacrylic acid decarboxylase
   CO2 + 4-Hydroxystyrene => H+ + 4-Coumarate  (cytoplasm)
   Genes: AT4G09520

34. R04686_c
   trans-beta-D-Glucosyl-2-hydroxycinnamate => cis-beta-D-Glucosyl-2-hydroxycinnamate  (cytoplasm)

35. trans-cinnamate,NADPH:oxygen oxidoreductase (4-hydroxylating)
   H2O + NADP+ + p-Coumaroyl-CoA <=> NADPH + Oxygen + H+ + Cinnamoyl-CoA  (cytoplasm)
   Genes: C4H

36. trans-Cinnamate:CoA ligase (AMP-forming)
   Diphosphate + AMP + H+ + Cinnamoyl-CoA => ATP + CoA + trans-Cinnamate  (cytoplasm)
   Genes: (AT1G20480 and ACOS5) or 4CL1 or 4CL3 or 4CL5 or 4CL2 or AT4G05160

37. cinnamaldehyde:NADP+ oxidoreductase (CoA-cinnamoylating)
   NADPH + H+ + Cinnamoyl-CoA <=> NADP+ + CoA + Cinnamaldehyde  (cytoplasm)
   Genes: CCR1

38. donor:hydrogen-peroxide oxidoreductase
   5-Hydroxyconiferyl alcohol => 5-Hydroxy-guaiacyl lignin  (cytoplasm)
   Genes: (RCI3 or PER4 or AT1G14550 or AT1G24110 or AT1G30870 or AT1G34510 or AT1G44970 or AT1G49570 or AT1G68850 or AT1G71695 or AT2G18140 or AT2G18150 or AT2G18980 or AT2G22420 or AT2G24800 or AT2G34060 or AT2G37130 or AT2G38380 or AT2G38390 or AT2G39040 or AT2G41480 or AT2G43480 or AT3G01190 or AT3G03670 or AT3G17070 or AT3G21770 or AT3G28200 or PRXCA or PRXCB or AT3G49960 or Prx37 or AT4G08780 or AT4G11290 or AT4G16270 or AT4G17690 or PRXR1 or AT4G26010 or AT4G30170 or AT4G31760 or AT4G33420 or AT4G36430 or AT4G37520 or AT4G37530 or PRX52 or PA2 or AT5G06730 or AT5G14130 or AT5G15180 or AT5G17820 or AT5G19880 or AT5G19890 or RHS18 or AT5G24070 or AT5G40150 or PER64 or AT5G47000 or AT5G51890 or AT5G58390 or AT5G58400 or AT5G64100 or AT5G64110 or AT5G64120 or AT5G66390 or RHS19) or (CAT3 or CAT1 or CAT2)